MNXR157896: 5-amino-2-oxopentanoate peridoxase (decarboxylating)

Reaction: 5-Guanidino-2-oxopentanoate (MNXM1091983) + H2O2 (MNXM732620) = 4-guanidinobutanoate (MNXM1312) + CO2 (MNXM13) + H2O (WATER)
Not balanced or not checked.

The same reaction in each source database:
- BiGG GOPP (5-amino-2-oxopentanoate peridoxase (decarboxylating)): CO2 CO2 + H2O H2O + 4 Guanidinobutanoate C5H11N3O2 = Hydrogen peroxide + 5-Guanidino-2-oxopentanoate
